Reduction, 17beta-estradiol synthesis by the undifferentiated gonad leads to Increased, Differentiation to Testis
Key event relationship 2145, AOP-Wiki
Upstream event: Reduction, 17beta-estradiol synthesis by the undifferentiated gonad
Downstream event: Increased, Differentiation to Testis

Taxa (evidence): zebrafish (high), Oreochromis niloticus (moderate)
Life stages: Development (low)
Sex: Mixed (moderate)

Part of:
- Aromatase inhibition leads to male-biased sex ratio via impacts on gonad differentiation (AOP 346)

Description:
Prior to sex determination, vertebrates have a bipotential gonad that can develop into testis or ovary depending on genetic makeup (genetic sex determination), environmental conditions during development (environmental sex determination) or a combination of both (Graves et al. 2010; Trukhina et al. 2013).
A key variable influencing gonad differentiation is the production of sex steroids such as 17ß-estradiol (E2) and testosterone (T). In many vertebrates, including a variety of fish species, the "default" gonadal sex is male, with the presence of E2 (or perhaps the relative relationship between E2 and T production/levels) controlling the alternative path to development of ovaries.

Weight of evidence:
See below

Biological plausibility:
Among the different forms of estrogens, E2 is considered the most fundamental to gonad differentiation in most vertebrates, as it is responsible for inducing and maintaining ovarian development (Bondesson et al., 2015; Li et al., 2019). Estrogens bind to estrogen receptors (ER), that regulate the transcription of estrogen-responsive genes necessary for proper gonad development of for a female pathway (Guiguen et al., 2010; Gorelick et al., 2011). However, reductions in E2 biosynthesis during the critical period of sexual differentiation of the bipotential gonad would logically lead to decreased E2 signaling necessary for ovarian development, thereby leading to morphological development of testis. Therefore, it is plausible that E2 reduction in the undifferentiated gonad at the onset of sexual differentiation promotes the preferential occurrence of testis.

Empirical evidence:
There are multiple lines of indirect empirical evidence for this KER.
- During sexual differentiation (10-40 days post-fertilization), depression of E2 production through inhibition of aromatase (cytochrome P450 19a [cyp 19a1]] was associated with temperature-induced masculinization (35°C) of genetic male and female Nile tilapia (Oreochromis niloticus) indicating the critical role of estrogen synthesis in causing sexual differentiation to testis (D'cotta et al. 2001).
- Zhang et al. (2017) found that control XY and cyp19a1a -/- (deficient and double knockout) XX Nile tilapia had significantly lower levels of serum E2 compared to the control XX and cyp19a1a+/- XX fish, which corresponded with increased differentiation to testis.
- Rucksana et al. (2010) treated early life stage Nile tilapia with the aromatase inhibitor exemestane and found at 120 days posthatch in exposed fish complete testes differentiation with efferent ducts and with all stages of spermatogenic germ cells, from spermatogonia to spermatozoa.
- In zebrafish (Danio rerio), generation of cyp19a1a and cyp19a1b (gonad and brain aromatase isoforms, respectively) gene mutant lines and a cyp19a1a;cyp19a1b double knockout using transcription activator like effector nucleases (TALENs) showed that all cyp19a1a-deficient and double knockout fish were phenotypic males, corresponding with significantly lower levels of E2 than in wild-type and cyp19a1b-deficient fish (Yin et al. 2017).
- Rashid et al. (2007) reported that dietary expsoure to fadrozole decreased ovary cavity formation and increased testicular differentiation in fugu (Takifugu rubripes).

Uncertainties and inconsistencies:
Even for vertebrate classes known to be subject to environmental sex determination, the relative importance of genetic versus environmental factors in terms of influencing local production of steroids by the bipotential gonad is not well characterized, nor readily predicted based on phylogeny (Angelopoulou et al. 2012, Sarre et al. 2004). Consequently, both the occurrence and importance of this relationship may vary considerably among species.

Known modulating factors:
Various environmental and genetic factors are known to influence differentiation of the bipotential gonad. However, quantitative understanding of this relationship is inadequate to precisely define the effect of such factors on the concentrations of E2 required to support differentiation to testis versus ovary, particularly in a manner that could be generalized across multiple species.

Quantitative understanding:
At present, the quantitative understanding of this relationship is weak.

Response-response relationship:
There are not sufficient data to support derivation of a generalizable relationship between levels of E2 in differentiating gonad tissue and development to a testis phenotype.

Time scale:
The timeframe for differentiation of the bipotential gonad is species-dependent occurring, for example, over the course of days to weeks in most fishes.

Feedback loops:
Undefined at present.

Taxonomic applicability:
Life stage
The upstream event in for this KER is associated with the undifferentiated bipotential gonad. Therefore, this relationship is relevant to early life-stages prior to sexual development/differentation.
Sex
Because the upstream event in this relationship pertains to the undifferentiated gonad, the sex applicability of this relationship is non-specific.
Taxonomic applicability
This relationship is most applicable to vertebrates subject to environmental sex determination. The relevance to species with predominantly genetic sex determination is less clear, likely depending on species-specific plasticity.

References:
Angelopoulou, R., Lavranos, G., & Manolakou, P. (2012). Sex determination strategies in 2012: towards a common regulatory model?. Reproductive biology and endocrinology : RB&E, 10, 13. https://doi.org/10.1186/1477-7827-10-13
Bondesson, M., Hao, R., Lin, C. Y., Williams, C., & Gustafsson, J. Å. (2015). Estrogen receptor signaling during vertebrate development. Biochimica et biophysica acta, 1849(2), 142–151. https://doi.org/10.1016/j.bbagrm.2014.06.005.
D'Cotta, H., Fostier, A., Guiguen, Y., Govoroun, M., & Baroiller, J. F. (2001). Aromatase plays a key role during normal and temperature-induced sex differentiation of tilapia Oreochromis niloticus. Molecular reproduction and development, 59(3), 265–276. https://doi.org/10.1002/mrd.1031
Gorelick, D. A., & Halpern, M. E. (2011). Visualization of estrogen receptor transcriptional activation in zebrafish. Endocrinology, 152(7), 2690–2703. https://doi.org/10.1210/en.2010-1257
Guiguen, Y., Fostier, A., Piferrer, F., & Chang, C. F. (2010). Ovarian aromatase and estrogens: a pivotal role for gonadal sex differentiation and sex change in fish. General and comparative endocrinology, 165(3), 352–366. https://doi.org/10.1016/j.ygcen.2009.03.002
Marshall Graves, J. A., & Peichel, C. L. (2010). Are homologies in vertebrate sex determination due to shared ancestry or to limited options?. Genome biology, 11(4), 205. https://doi.org/10.1186/gb-2010-11-4-205.
Rashid, H., Kitano, H., Lee, K. H., Nii, S., Shigematsu, T., Kadomura, K., Yamaguchi, A., & Matsuyama, M. (2007). Fugu (Takifugu rubripes) sexual differentiation: CYP19 regulation and aromatase inhibitor induced testicular development. Sexual development : genetics, molecular biology, evolution, endocrinology, embryology, and pathology of sex determination and differentiation, 1(5), 311–322.
Ruksana, S., Pandit, N. P., & Nakamura, M. (2010). Efficacy of exemestane, a new generation of aromatase inhibitor, on sex differentiation in a gonochoristic fish. Comparative biochemistry and physiology. Toxicology & pharmacology : CBP, 152(1), 69–74. https://doi.org/10.1016/j.cbpc.2010.02.014.
Sarre, S. D., Georges, A., & Quinn, A. (2004). The ends of a continuum: genetic and temperature-dependent sex determination in reptiles. BioEssays : news and reviews in molecular, cellular and developmental biology, 26(6), 639–645. https://doi.org/10.1002/bies.20050
Trukhina, A. V., Lukina, N. A., Wackerow-Kouzova, N. D., & Smirnov, A. F. (2013). The variety of vertebrate mechanisms of sex determination. BioMed research international, 2013, 587460. https://doi.org/10.1155/2013/587460
Yin, Y., Tang, H., Liu, Y., Chen, Y., Li, G., Liu, X., & Lin, H. (2017). Targeted Disruption of Aromatase Reveals Dual Functions of cyp19a1a During Sex Differentiation in Zebrafish. Endocrinology, 158(9), 3030–3041. https://doi.org/10.1210/en.2016-1865.
Zhang, Xianbo & Li, Mengru & Ma, He & Liu, Xingyong & Shi, Hongjuan & Li, Minghui & Wang, Deshou. (2017). Mutation of foxl2 or cyp19a1a Results in Female to Male Sex Reversal in XX Nile Tilapia. Endocrinology. 158. 10.1210/en.2017-00127.